PHF14 (Homo sapiens): relations recorded in PhosphoSitePlus

PHF14 has its phosphorylation controlled by ATR [PMID 18077418, 18669648, 19690332, 20068231, 20164059, 21406692 and 10 more].